Candidate Homo sapiens genes, from OCR of the figure and alias matching: TYK2, JAK1, STAT1, STAT2, IRF9, IFNAR1, IFNAR2

Paper: PMC5808733
Pathway figure: Signal transducer and activator of transcription 2 deficiency is a novel disorder of mitochondrial fission
